Relations of Homo sapiens BCORP1 in Comparative Toxicogenomics Database, through Pathway Commons

BCORP1 is affected by S-(1,2-dichlorovinyl)-L-cysteine [PMID 35811015].